Angiogenesis dysfunction
Key event 2181, AOP-Wiki

Level of organisation: Organ
Upstream events: increased，Vascular endothelial dysfunction
Downstream events: Increase, Vascular disrupting effects

Part of:
- Nrf2 inhibition leading to vascular disrupting effects via inflammation pathway (AOP 507, as key event)
- Nrf2 inhibition leading to vascular disrupting effects through activating HIF1α, Semaphorin 6A, and Dll4-Notch pathway (AOP 508, as key event)
- Nrf2 inhibition leading to vascular disrupting effects through activating apoptosis signal pathway and mitochondrial dysfunction (AOP 509, as key event)
- Demethylation of PPAR promotor leading to vascular disrupting effects (AOP 510, as key event)
- The AOP framework on ROS-mediated oxidative stress induced vascular disrupting effects (AOP 511, as key event)